SARS-CoV-2 infection and proliferation process mediated by host and viral proteases
Targeting Proteases for Treating COVID-19. Binquan Luan, et al. J Proteome Res. 2020 Nov 6;19(11):4316-4326. PMC7640965, F1

SARS-CoV-2 infection and proliferation process mediated by host and viral proteases. Diagram of the SARS-CoV-2 life cycle and the various host viral proteases known to activate some coronavirus S proteins. Coronaviruses and a variety of viruses bind to heparan sulfate proteoglycans (HSPGs) nonspecifically to initiate virus infection. With membrane proteases like TMPRSS2&4 and possibly furin, viral fusion could occur directly at the plasma membrane with high efficiency. pH-Dependent/cathepsin-mediated viral entry is also bypassed by endocytosis, which may only serve as an auxiliary entry pathway in TMPRSS+ cells. Extracellular proteases such as typsin, elastin, and factor Xa protease may also participate in the activation of the virus. Viral proteases Mpro and PLpro mediate the maturation of viral proteins (S, M, E, N) in the endoplasmic reticulum (ER), trans-Golgi network (TGN), and cytosol, which later package into virus particles. Furin, and possibly TMPRSS protease, could cleave the S protein in the ER and TGN system and the mature virion before it is released. We propose that there may be three models of SARS-CoV-2 particles: unactivated virion (uncleaved, green), semiactivated virion (S1/S2 cleaved, yellow), and fully activated virion (S1/S2 and S1 cleaved, red). ACE2+/furin+ and TMPRSS+ cells could serve as a factory of semiactive virion (yellow) and full-active virion (red) for the in trans infection of neighboring ACE2+ cells with or without membrane proteases. Notably, furin and cathepsin may be also released as soluble proteases and activate the virus extracellularly.

Automatic matches of the figure's words to Homo sapiens gene names (unchecked): PLG, FURIN, ACE2, TMPRSS2, TMPRSS4
